Reaction: beta-Carotene <=> Lycopene
KEGG reaction R03823

Equation:
beta-Carotene <=> Lycopene

Compounds:
beta-Carotene (C02094, C40H56)
Lycopene (C05432, C40H56)

Substrate-product pairs:
beta-Carotene / Lycopene (RC01899)

Comment:
multi-step reaction (see R03824+R05341)
